Pathway figure: Simplified overview of the flavonoid biosynthetic pathway in tomato
Paper: Transcriptome Profiling of Tomato Uncovers an Involvement of Cytochrome P450s and Peroxidases in Stigma Color Formation. Yan Zhang, et al. Front Plant Sci. 2017;8:897. PMC5449478, F1

Caption: Simplified overview of the flavonoid biosynthetic pathway in tomato. PAL, phenylalanine ammonia-lyase; C4H, cinnamate 4-hydroxylase; 4CL, 4-coumarate:CoA ligase; CHS, chalcone synthase; CHI, chalcone isomerase; F3H, flavanone-3-hydroxylase; F3′H, flavonoid 3′-hydroxylase; F3′5′H, flavonoid 3′,5′-hydroxylase; FLS, flavonol synthase; DFR, dihydroflavonol reductase; ANS, anthocyanidin synthase; 3GT, flavonoid-3-O-glucosyltransferase; RT, flavonoid 3-O-glucoside-rhamnosyltransferase; AAC, anthocyanin acyltransferase; 5GT, flavonoid-5-glucosyltransferase.
